Reaction: (R)-3-hydroxybutanoate (MNXM1104965) + L-homoserine lactone (MNXM1834) = HAI-1 (MNXM7409) + H2O (WATER)
Mass and charge balanced.
Compounds:
- (R)-3-hydroxybutanoate (MNXM1104965; chebi:10983), C4H7O3, charge -1, SMILES C[C@@H](O)CC(=O)[O-]
- L-homoserine lactone (MNXM1834; chebi:58633), C4H8NO2, charge 1, SMILES [NH3+][C@H]1CCOC1=O
- HAI-1 (MNXM7409; metacycM:CPD-10781), C8H13NO4, charge 0, SMILES C[C@@H](O)CC(=O)N[C@H]1CCOC1=O
- H2O (WATER; mnx:WATER), H2O, charge 0, SMILES [H]O[H]

The same reaction in each source database:
- MetaCyc: HAI-1 + H2O => L-homoserine lactone + (R)-3-hydroxybutanoate
- ModelSEED: H2O + AI-1 (Vibrio harveyi) = (R)-3-Hydroxybutanoate + 2-Aminobutan-4-olide
- ModelSEED: H2O + AI-1 (Vibrio harveyi) = (R)-3-Hydroxybutanoate + L-Homoserine lactone

Names: Acyl-homoserine-lactone acylase; RXN-10041.c; acyl-homoserine-lactone acylase
EC numbers: 3.5.1.97 (acyl-homoserine-lactone acylase)
Source identifiers: MetaCyc RXN-10041, ModelSEED rxn18176, ModelSEED rxn47344
MetaNetX MNXR116285
